Organism: Homo sapiens

Ligands in cell-cell communication lists:
RA (made or released through ALDH1A1+ALDH1A1): listed by CellChatDB v2; RA signalling; non-protein signaling
RA (made or released through ALDH1A2): listed by CellChatDB v2; RA signalling; non-protein signaling
RA (made or released through ALDH1A3): listed by CellChatDB v2; RA signalling; non-protein signaling
atRetinoicAcid (made or released through ALDH1A1): listed by CellPhoneDB v5; Signaling by Retinoic Acid; ligand-receptor
atRetinoicAcid (made or released through ALDH1A2): listed by CellPhoneDB v5; Signaling by Retinoic Acid; ligand-receptor
atRetinoicAcid (made or released through ALDH1A3): listed by CellPhoneDB v5; Signaling by Retinoic Acid; ligand-receptor

Receptor: RXRG+CRABP2